Left side:
- 3-O-{alpha-L-Rha-(1->3)-[beta-D-Gal-(1->2)]-beta-D-GlcA}-quillaic acid beta-D-Fuc ester [3-O-{α-L-Rha-(1→3)-[β-D-Gal-(1→2)]-β-D-GlcA}-quillaic acid β-D-Fuc ester(1−)]: CHEBI:234181; formula C54H83O24, charge -1; SMILES C[C@@H]1O[C@@H](O[C@H]2[C@H](O)[C@@H](C(=O)[O-])O[C@@H](O[C@H]3CC[C@]4(C)[C@H]5CC=C6[C@@H]7CC(C)(C)CC[C@]7(C(=O)O[C@@H]7O[C@H](C)[C@H](O)[C@H](O)[C@H]7O)[C@H](O)C[C@@]6(C)[C@]5(C)CC[C@H]4[C@]3(C)C=O)[C@@H]2O[C@@H]2O[C@H](CO)[C@H](O)[C@H](O)[C@H]2O)[C@H](O)[C@H](O)[C@H]1O
- UDP-beta-L-rhamnose [UDP-β-L-rhamnose(2−)]: CHEBI:83836; formula C15H22N2O16P2, charge -2; SMILES C[C@@H]1O[C@H](OP(=O)([O-])OP(=O)([O-])OC[C@H]2O[C@@H](n3ccc(=O)[nH]c3=O)[C@H](O)[C@@H]2O)[C@H](O)[C@H](O)[C@H]1O
Right side:
- 3-O-{alpha-L-Rha-(1->3)-[beta-D-Gal-(1->2)]-beta-D-GlcA}-quillaic acid alpha-L-Rha-(1->2)-beta-D-Fuc ester [3-O-{α-L-Rha-(1→3)-[β-D-Gal-(1→2)]-β-D-GlcA}-quillaic acid α-L-Rha-(1→2)-β-D-Fuc ester(1−)]: CHEBI:234180; formula C60H93O28, charge -1; SMILES C[C@@H]1O[C@@H](O[C@H]2[C@H](OC(=O)[C@]34CCC(C)(C)C[C@H]3C3=CC[C@@H]5[C@@]6(C)CC[C@H](O[C@@H]7O[C@H](C(=O)[O-])[C@@H](O)[C@H](O[C@@H]8O[C@@H](C)[C@H](O)[C@@H](O)[C@H]8O)[C@H]7O[C@@H]7O[C@H](CO)[C@H](O)[C@H](O)[C@H]7O)[C@@](C)(C=O)[C@@H]6CC[C@@]5(C)[C@]3(C)C[C@H]4O)O[C@H](C)[C@H](O)[C@@H]2O)[C@H](O)[C@H](O)[C@H]1O
- UDP [UDP(3−)]: CHEBI:58223; formula C9H11N2O12P2, charge -3; SMILES O=c1ccn([C@@H]2O[C@H](COP(=O)([O-])OP(=O)([O-])[O-])[C@@H](O)[C@H]2O)c(=O)[nH]1
- H(+) [hydron]: CHEBI:15378; formula H, charge 1; SMILES [H+]
Reaction SMILES (left to right): [H][C@]12CC=C3[C@]4([H])CC(C)(C)CC[C@]4(C(=O)O[C@@H]4O[C@H](C)[C@H](O)[C@H](O)[C@H]4O)[C@H](O)C[C@@]3(C)[C@]1(C)CC[C@]1([H])[C@]2(C)CC[C@H](O[C@@H]2O[C@H](C(=O)[O-])[C@@H](O)[C@H](O[C@@H]3O[C@@H](C)[C@H](O)[C@@H](O)[C@H]3O)[C@H]2O[C@@H]2O[C@H](CO)[C@H](O)[C@H](O)[C@H]2O)[C@@]1(C)C=O.C[C@@H]1O[C@H](OP(=O)([O-])OP(=O)([O-])OC[C@H]2O[C@@H](N3C=CC(=O)NC3=O)[C@H](O)[C@@H]2O)[C@H](O)[C@H](O)[C@H]1O>>[H][C@]12CC=C3[C@]4([H])CC(C)(C)CC[C@]4(C(=O)O[C@@H]4O[C@H](C)[C@H](O)[C@H](O)[C@H]4O[C@@H]4O[C@@H](C)[C@H](O)[C@@H](O)[C@H]4O)[C@H](O)C[C@@]3(C)[C@]1(C)CC[C@]1([H])[C@]2(C)CC[C@H](O[C@@H]2O[C@H](C(=O)[O-])[C@@H](O)[C@H](O[C@@H]3O[C@@H](C)[C@H](O)[C@@H](O)[C@H]3O)[C@H]2O[C@@H]2O[C@H](CO)[C@H](O)[C@H](O)[C@H]2O)[C@@]1(C)C=O.O=C1C=CN([C@@H]2O[C@H](COP(=O)([O-])OP(=O)([O-])[O-])[C@@H](O)[C@H]2O)C(=O)N1.[H+]
Status: approved, chemically balanced.

Literature: PMID:36952412

These participants make up RHEA:85111: 3-O-{alpha-L-Rha-(1->3)-[beta-D-Gal-(1->2)]-beta-D-GlcA}-quillaic acid beta-D-Fuc ester + UDP-beta-L-rhamnose = 3-O-{alpha-L-Rha-(1->3)-[beta-D-Gal-(1->2)]-beta-D-GlcA}-quillaic acid alpha-L-Rha-(1->2)-beta-D-Fuc ester + UDP + H(+)
Cross-references: KEGG R13158
